Pathway: lipid IV(A) biosynthesis
Organism: Psychromonas ingrahamii (strain DSM 17664 / CCUG 51855 / 37)

Class: Glycolipid biosynthesis

Sub-pathway: lipid IV(A) from (3R)-3-hydroxytetradecanoyl-[acyl-carrier-protein] and UDP-N-acetyl-alpha-D-glucosamine
Step 1 of 6: Acyl-[acyl-carrier-protein]--UDP-N-acetylglucosamine O-acyltransferase, gene lpxA (Ping_2964), UniProt A1SYV1, EC 2.3.1.129
  a (3R)-hydroxyacyl-[ACP] + UDP-N-acetyl-alpha-D-glucosamine = a UDP-3-O-[(3R)-3-hydroxyacyl]-N-acetyl-alpha-D-glucosamine + holo-[ACP] [RHEA:67812]
  Location: Cytoplasm
  Evidence for the pathway: by sequence model
Step 4 of 6: UDP-2,3-diacylglucosamine hydrolase, gene lpxH (Ping_2186), UniProt A1SWR2, EC 3.6.1.54
  UDP-2-N,3-O-bis[(3R)-3-hydroxytetradecanoyl]-alpha-D-glucosamine + H2O = 2-N,3-O-bis[(3R)-3-hydroxytetradecanoyl]-alpha-D-glucosaminyl 1-phosphate + UMP + 2 H(+) [RHEA:25213]
  Cofactors: Mn(2+)
  Location: Cell inner membrane; Peripheral membrane protein; Cytoplasmic side
  Function: Hydrolyzes the pyrophosphate bond of UDP-2,3-diacylglucosamine to yield 2,3-diacylglucosamine 1-phosphate (lipid X) and UMP by catalyzing the attack of water at the alpha-P atom. Involved in the biosynthesis of lipid A, a phosphorylated glycolipid that anchors the lipopolysaccharide to the outer membrane of the cell.
  Evidence for the pathway: by sequence model
Step 6 of 6: Tetraacyldisaccharide 4'-kinase, gene lpxK (Ping_0901), UniProt A1STC8, EC 2.7.1.130
  a lipid A disaccharide + ATP = a lipid IVA + ADP + H(+) [RHEA:67840]
  Function: Transfers the gamma-phosphate of ATP to the 4'-position of a tetraacyldisaccharide 1-phosphate intermediate (termed DS-1-P) to form tetraacyldisaccharide 1,4'-bis-phosphate (lipid IVA).
  Evidence for the pathway: by sequence model
